Reaction: UDP (MNXM1102128) + Ceramidetrihexoside (MNXM729844) = UDP-N-acetyl-alpha-D-glucosamine (MNXM1104529) + Lactosyl-Ceramides (MNXM527861)
Not balanced or not checked.
Compounds:
- UDP (MNXM1102128; chebi:58223), C9H11N2O12P2, charge -3, SMILES O=C1C=CN([C@@H]2O[C@H](COP(=O)([O-])OP(=O)([O-])[O-])[C@@H](O)[C@H]2O)C(=O)N1
- Ceramidetrihexoside (MNXM729844; seedM:cpd02942), C39H69N2O18*, charge 0, SMILES [*]C(=O)N[C@@H](CO[C@@H]1O[C@H](CO)[C@@H](O[C@@H]2O[C@H](CO)[C@H](O)[C@H](O[C@@H]3O[C@H](CO)[C@@H](O)[C@H](O)[C@H]3NC(C)=O)[C@H]2O)[C@H](O)[C@H]1O)[C@H](O)/C=C/CCCCCCCCCCCCC
- UDP-N-acetyl-alpha-D-glucosamine (MNXM1104529; chebi:57705), C17H25N3O17P2, charge -2, SMILES CC(=O)N[C@H]1[C@@H](OP(=O)([O-])OP(=O)([O-])OC[C@H]2O[C@@H](N3C=CC(=O)NC3=O)[C@H](O)[C@@H]2O)O[C@H](CO)[C@@H](O)[C@@H]1O
- Lactosyl-Ceramides (MNXM527861; seedM:cpd27394), C31H56NO13*, charge 0, SMILES [*]C(=O)N[C@@H](CO[C@@H]1O[C@H](CO)[C@@H](O[C@@H]2O[C@H](CO)[C@H](O)[C@H](O)[C@H]2O)[C@H](O)[C@H]1O)[C@H](O)/C=C/CCCCCCCCCCCCC

The same reaction in each source database:
- ModelSEED: UDP-N-acetylglucosamine + Lactosyl-Ceramides = UDP + Ceramidetrihexoside

Names: lactosylceramide beta-acetylglucosaminyltransferase; 2.4.1.206-RXN.c; LA2 synthase; UDP-N-acetyl-D-glucosamine:D-galactosyl-1,4-beta-D-glucosylceramide beta-1,3-acetylglucosaminyltransferase; UDP-N-acetyl-D-glucosamine:beta-D-galactosyl-(1->4)-beta-D-glucosyl(1<->1)ceramide 3-beta-N-acetylglucosaminyltransferase; UDP-N-acetyl-D-glucosamine:beta-D-galactosyl-(1->4)-beta-D-glucosyl-(1<->1)-ceramide 3-beta-N-acetylglucosaminyltransferase; beta1->3-N-acetylglucosaminyltransferase; lactosylceramide 1,3-N-acetyl-beta-D-glucosaminyltransferase; uridine diphosphoacetylglucosamine-lactosylceramide beta-acetylglucosaminyltransferase
EC numbers: 2.4.1.206 (lactosylceramide 1,3-N-acetyl-beta-D-glucosaminyltransferase)
Source identifiers: ModelSEED rxn17559
MetaNetX MNXR174108
